GnRH signaling pathway (SBML model, repository biomodels-net/path2models)

Organism: Homo sapiens
Annotated as: KEGG hsa04912

Model of “GnRH signaling pathway” in “Homo sapiens (human)”
Gonadotropin-releasing hormone (GnRH) secretion from the hypothalamus acts upon its receptor in the anterior pituitary to regulate the production and release of the gonadotropins, LH and FSH. The GnRHR is coupled to Gq/11 proteins to activate phospholipase C which transmits its signal to diacylglycerol (DAG) and inositol 1,4,5-trisphosphate (IP3). DAG activates the intracellular protein kinase C (PKC) pathway and IP3 stimulates release of intracellular calcium. In addition to the classical Gq/11, coupling of Gs is occasionally observed in a cell-specific fashion. Signaling downstream of protein kinase C (PKC) leads to transactivation of the epidermal growth factor (EGF) receptor and activation of mitogen-activated protein kinases (MAPKs), including extracellular-signal-regulated kinase (ERK), Jun N-terminal kinase (JNK) and p38 MAPK. Active MAPKs translocate to the nucleus, resulting in activation of transcription factors and rapid induction of early genes.
Original Entry
KGML comment: “Creation date: Mar 31, 2009 10:31:54 +0900 (JST)”
KGML version was: 0.71

Compartments: GnRH signaling pathway (size 1)

Species
- Ca2+: symbol qual_Ca2; KEGG C00076; CHEBI:29108. Original Kegg Entry Calcium ion All given names: Calcium cation Ca2+ Calcium(2+) Calcium ion Formula: Ca
- PRKC: symbol qual_PRKC; KEGG hsa:5578; KEGG hsa:5579; KEGG hsa:5580; GeneID 5578; GeneID 5579; GeneID 5580; OMIM:176960; OMIM:176970. Original Kegg Entry Description for “PRKCA, AAG6, MGC129900, MGC129901, PKC-alpha, PKCA, PRKACA”: protein kinase C, alpha Description for “PRKCB, MGC41878, PKC-beta, PKCB, PRKCB1, PRKCB2”: protein kinase C, beta Description for “PRKCD, MAY1, MGC49908, PKCD, nPKC-delta”: protein kinase C, delta
- ADCY: symbol qual_ADCY; KEGG hsa:107; KEGG hsa:108; KEGG hsa:109; KEGG hsa:111; KEGG hsa:112; KEGG hsa:113; KEGG hsa:114; KEGG hsa:115. Original Kegg Entry Description for “ADCY1, AC1”: adenylate cyclase 1 (brain) (EC:4.6.1.1) Description for “ADCY2, AC2, FLJ16822, FLJ45092, HBAC2, KIAA1060, MGC133314”: adenylate cyclase 2 (brain) (EC:4.6.1.1) Description for “ADCY3, AC3, KIAA0511”: adenylate cyclase 3 (EC:4.6.1.1) Description for “ADCY5, AC5”: adenylate cyclase 5 (EC:4.6.1.1) Description for “ADCY6, AC6, DKFZp779F075, KIAA0422”: adenylate cyclase 6 (EC:4.6.1.1) Description for “ADCY7, AC7, FLJ36387, KIAA0037”: adenylate cyclase 7 (EC:4.6.1.1) Description for “ADCY8, AC8, ADCY3, HBAC1”: adenylate cyclase 8 (brain) (EC:4.6.1.1)
- CGA: symbol qual_CGA; KEGG hsa:1081; GeneID 1081; OMIM:118850; Ensembl ENSG00000135346; UniProt P01215 CGA; UniProt Q6I9S8; hgnc HGNC:1885. Original Kegg Entry Description for “CGA, CG-ALPHA, FSHA, GPHA1, GPHa, HCG, LHA, TSHA”: glycoprotein hormones, alpha polypeptide
- LHB: symbol qual_LHB; KEGG hsa:3972; GeneID 3972; OMIM:152780; Ensembl ENSG00000104826; UniProt P01229 LHB; hgnc HGNC:6584. Original Kegg Entry Description for “LHB, CGB4, LSH-B, hLHB”: luteinizing hormone beta polypeptide
- Phosphatidate: symbol qual_Phosphatidate; KEGG C00416; CHEBI:16337. Original Kegg Entry 3-sn-Phosphatidate All given names: Phosphatidate Phosphatidic acid 1,2-Diacyl-sn-glycerol 3-phosphate 3-sn-Phosphatidate Formula: C5H7O8PR2
- Arachidonate: symbol qual_Arachidonate; KEGG C00219; CHEBI:15843. Original Kegg Entry cis-5,8,11,14-Eicosatetraenoic acid All given names: (5Z,8Z,11Z,14Z)-Icosatetraenoic acid Arachidonate Arachidonic acid cis-5,8,11,14-Eicosatetraenoic acid Formula: C20H32O2
- Diglyceride: symbol qual_Diglyceride; KEGG C00165; CHEBI:18035. Original Kegg Entry Diglyceride All given names: Diacylglycerol Diglyceride Formula: C5H6O5R2
- Ins(1,4,5)P3: symbol qual_Ins145P3; KEGG C01245; CHEBI:16595. Original Kegg Entry Ins(1,4,5)P3 All given names: D-myo-Inositol 1,4,5-trisphosphate 1D-myo-Inositol 1,4,5-trisphosphate Inositol 1,4,5-trisphosphate Ins(1,4,5)P3 Formula: C6H15O15P3
- PLCB: symbol qual_PLCB; KEGG hsa:23236; KEGG hsa:5330; KEGG hsa:5331; KEGG hsa:5332; GeneID 23236; GeneID 5330; GeneID 5331; GeneID 5332. Original Kegg Entry Description for “PLCB1, EIEE12, FLJ45792, PI-PLC, PLC-154, PLC-I, PLC154, PLCB1A, PLCB1B”: phospholipase C, beta 1 (phosphoinositide-specific) (EC:3.1.4.11) Description for “PLCB2, FLJ38135”: phospholipase C, beta 2 (EC:3.1.4.11) Description for “PLCB3, FLJ37084”: phospholipase C, beta 3 (phosphatidylinositol-specific) (EC:3.1.4.11) Description for “PLCB4, FLJ16169, PI-PLC”: phospholipase C, beta 4 (EC:3.1.4.11)
- CDC42: symbol qual_CDC42; KEGG hsa:998; GeneID 998; OMIM:116952; Ensembl ENSG00000070831; UniProt P60953 CDC42; hgnc HGNC:1736. Original Kegg Entry Description for “CDC42, CDC42Hs, G25K”: cell division cycle 42 (GTP binding protein, 25kDa)
- cAMP: symbol qual_cAMP; KEGG C00575; CHEBI:17489. Original Kegg Entry cAMP All given names: 3',5'-Cyclic AMP Cyclic adenylic acid Cyclic AMP Adenosine 3',5'-phosphate Adenosine 3',5'-cyclic phosphate cAMP Formula: C10H12N5O6P
- ATF4: symbol qual_ATF4; KEGG hsa:468; GeneID 468; OMIM:604064; Ensembl ENSG00000128272; UniProt P18848 ATF4; UniProt Q96AQ3 ATF4; hgnc HGNC:786. Original Kegg Entry Description for “ATF4, CREB-2, CREB2, TAXREB67, TXREB”: activating transcription factor 4 (tax-responsive enhancer element B67)
- CAMK2: symbol qual_CAMK2; KEGG hsa:815; KEGG hsa:816; KEGG hsa:817; KEGG hsa:818; GeneID 815; GeneID 816; GeneID 817; GeneID 818. Original Kegg Entry Description for “CAMK2A, CAMKA, KIAA0968”: calcium/calmodulin-dependent protein kinase II alpha (EC:2.7.11.17) Description for “CAMK2B, CAM2, CAMK2, CAMKB, MGC29528”: calcium/calmodulin-dependent protein kinase II beta Description for “CAMK2D, CAMKD, DKFZp686G23119, DKFZp686I2288, MGC44911”: calcium/calmodulin-dependent protein kinase II delta (EC:2.7.11.17) Description for “CAMK2G, CAMK, CAMK-II, CAMKG, FLJ16043, MGC26678”: calcium/calmodulin-dependent protein kinase II gamma (EC:2.7.11.17)
- MAP2K: symbol qual_MAP2K; KEGG hsa:5606; KEGG hsa:5608; GeneID 5606; GeneID 5608; OMIM:602315; OMIM:601254; Ensembl ENSG00000034152; Ensembl ENSG00000108984. Original Kegg Entry Description for “MAP2K3, MAPKK3, MEK3, MKK3, PRKMK3”: mitogen-activated protein kinase kinase 3 (EC:2.7.12.2) Description for “MAP2K6, MAPKK6, MEK6, MKK6, PRKMK6, SAPKK3”: mitogen-activated protein kinase kinase 6 (EC:2.7.12.2)
- MAPK1: symbol qual_MAPK1; KEGG hsa:1432; KEGG hsa:5600; KEGG hsa:5603; KEGG hsa:6300; GeneID 1432; GeneID 5600; GeneID 5603; GeneID 6300. Original Kegg Entry Description for “MAPK14, CSBP, CSBP1, CSBP2, CSPB1, EXIP, Mxi2, PRKM14, PRKM15, RK, SAPK2A, p38, p38ALPHA”: mitogen-activated protein kinase 14 (EC:2.7.11.24) Description for “MAPK11, P38B, P38BETA2, PRKM11, SAPK2, SAPK2B, p38-2, p38Beta”: mitogen-activated protein kinase 11 (EC:2.7.11.24) Description for “MAPK13, MGC99536, PRKM13, SAPK4, p38delta”: mitogen-activated protein kinase 13 (EC:2.7.11.24) Description for “MAPK12, ERK3, ERK6, P38GAMMA, PRKM12, SAPK-3, SAPK3”: mitogen-activated protein kinase 12
- MAP3K: symbol qual_MAP3K; KEGG hsa:10746; KEGG hsa:4214; KEGG hsa:4215; KEGG hsa:4216; GeneID 10746; GeneID 4214; GeneID 4215; GeneID 4216. Original Kegg Entry Description for “MAP3K2, MEKK2, MEKK2B”: mitogen-activated protein kinase kinase kinase 2 (EC:2.7.11.25) Description for “MAP3K1, MAPKKK1, MEKK, MEKK1, SRXY6”: mitogen-activated protein kinase kinase kinase 1 (EC:2.7.11.25) Description for “MAP3K3, MAPKKK3, MEKK3”: mitogen-activated protein kinase kinase kinase 3 (EC:2.7.11.25) Description for “MAP3K4, FLJ42439, KIAA0213, MAPKKK4, MEKK4, MTK1, PRO0412”: mitogen-activated protein kinase kinase kinase 4 (EC:2.7.11.25)
- MAPK7: symbol qual_MAPK7; KEGG hsa:5598; GeneID 5598; OMIM:602521; Ensembl ENSG00000166484; UniProt Q13164 MAPK7; hgnc HGNC:6880; EC 2.7.11.24. Original Kegg Entry Description for “MAPK7, BMK1, ERK4, ERK5, PRKM7”: mitogen-activated protein kinase 7 (EC:2.7.11.24)
- PLA2G10: symbol qual_PLA2G10; KEGG hsa:100137049; KEGG hsa:123745; KEGG hsa:26279; KEGG hsa:30814; KEGG hsa:391013; KEGG hsa:50487; KEGG hsa:5319; KEGG hsa:5320. Original Kegg Entry Description for “PLA2G4B, DKFZp686N12131, FLJ17693, FLJ42498, FLJ53173, HsT16992, cPLA2-beta”: phospholipase A2, group IVB (cytosolic) (EC:3.1.1.4) Description for “PLA2G4E, FLJ45651, MGC126633, MGC126661”: phospholipase A2, group IVE (EC:3.1.1.4) Description for “PLA2G2D, SPLASH, sPLA2S”: phospholipase A2, group IID (EC:3.1.1.4) Description for “PLA2G2E”: phospholipase A2, group IIE (EC:3.1.1.4) Description for “PLA2G2C”: phospholipase A2, group IIC (EC:3.1.1.4) Description for “PLA2G3, GIII-SPLA2, SPLA2III”: phospholipase A2, group III (EC:3.1.1.4) Description for “PLA2G1
- ITPR: symbol qual_ITPR; KEGG hsa:3708; KEGG hsa:3709; KEGG hsa:3710; GeneID 3708; GeneID 3709; GeneID 3710; OMIM:147265; OMIM:600144. Original Kegg Entry Description for “ITPR1, DKFZp313E1334, DKFZp313N1434, INSP3R1, IP3R, IP3R1, SCA15, SCA16”: inositol 1,4,5-trisphosphate receptor, type 1 Description for “ITPR2, IP3R2”: inositol 1,4,5-trisphosphate receptor, type 2 Description for “ITPR3, FLJ36205, IP3R, IP3R3”: inositol 1,4,5-trisphosphate receptor, type 3
- CALM: symbol qual_CALM; KEGG hsa:163688; KEGG hsa:51806; KEGG hsa:801; KEGG hsa:805; KEGG hsa:808; KEGG hsa:810; GeneID 163688; GeneID 51806. Original Kegg Entry Description for “CALML6, CAGLP”: calmodulin-like 6 Description for “CALML5, CLSP”: calmodulin-like 5 Description for “CALM1, CALM2, CALM3, CALML2, CAMI, DD132, PHKD, caM”: calmodulin 1 (phosphorylase kinase, delta) (EC:2.7.11.19) Description for “CALM2, CALM1, CALM3, CAMII, FLJ99410, PHKD, PHKD2”: calmodulin 2 (phosphorylase kinase, delta) (EC:2.7.11.19) Description for “CALM3, CALM1, CALM2, PHKD, PHKD3”: calmodulin 3 (phosphorylase kinase, delta) (EC:2.7.11.19) Description for “CALML3, CLP”: calmodulin-like 3
- GNA: symbol qual_GNA; KEGG hsa:2767; KEGG hsa:2776; GeneID 2767; GeneID 2776; OMIM:139313; OMIM:600998; Ensembl ENSG00000088256; Ensembl ENSG00000156052. Original Kegg Entry Description for “GNA11, GNA-11”: guanine nucleotide binding protein (G protein), alpha 11 (Gq class) Description for “GNAQ, G-ALPHA-q, GAQ”: guanine nucleotide binding protein (G protein), q polypeptide
- MMP14: symbol qual_MMP14; KEGG hsa:4323; GeneID 4323; OMIM:600754; Ensembl ENSG00000157227; UniProt P50281 MMP14; hgnc HGNC:7160; EC 3.4.24.80. Original Kegg Entry Description for “MMP14, 1, MMP-14, MMP-X1, MT-MMP, MT-MMP_1, MT1-MMP, MT1MMP, MTMMP1”: matrix metallopeptidase 14 (membrane-inserted) (EC:3.4.24.80)
- GNRHR: symbol qual_GNRHR; KEGG hsa:2798; GeneID 2798; OMIM:138850; Ensembl ENSG00000109163; UniProt P30968 GNRHR; hgnc HGNC:4421. Original Kegg Entry Description for “GNRHR, GNRHR1, GRHR, LHRHR, LRHR”: gonadotropin-releasing hormone receptor
- PLD: symbol qual_PLD; KEGG hsa:5337; KEGG hsa:5338; GeneID 5337; GeneID 5338; OMIM:602382; OMIM:602384; Ensembl ENSG00000075651; Ensembl ENSG00000129219. Original Kegg Entry Description for “PLD1”: phospholipase D1, phosphatidylcholine-specific (EC:3.1.4.4) Description for “PLD2”: phospholipase D2 (EC:3.1.4.4)
- GNAS: symbol qual_GNAS; KEGG hsa:2778; GeneID 2778; OMIM:139320; Ensembl ENSG00000087460; UniProt P63092 GNAS; UniProt P84996 GNAS; UniProt O95467 GNAS; UniProt Q5JWF2 GNAS. Original Kegg Entry Description for “GNAS, AHO, C20orf45, GNAS1, GPSA, GSA, GSP, MGC33735, NESP, PHP1A, PHP1B, PHP1C, POH”: GNAS complex locus
- GNRH: symbol qual_GNRH; KEGG hsa:2796; KEGG hsa:2797; GeneID 2796; GeneID 2797; OMIM:152760; OMIM:602352; Ensembl ENSG00000147437; Ensembl ENSG00000125787. Original Kegg Entry Description for “GNRH1, GNRH, GRH, LHRH, LNRH”: gonadotropin-releasing hormone 1 (luteinizing-releasing hormone) Description for “GNRH2, GnRH-II, LH-RHII”: gonadotropin-releasing hormone 2
- SRC: symbol qual_SRC; KEGG hsa:6714; GeneID 6714; OMIM:190090; Ensembl ENSG00000197122; UniProt P12931 SRC; hgnc HGNC:11283; EC 2.7.10.2. Original Kegg Entry Description for “SRC, ASV, SRC1, c-SRC, p60-Src”: v-src sarcoma (Schmidt-Ruppin A-2) viral oncogene homolog (avian)
- MMP2: symbol qual_MMP2; KEGG hsa:4313; GeneID 4313; OMIM:120360; Ensembl ENSG00000087245; UniProt P08253 MMP2; UniProt E9PE45 MMP2; hgnc HGNC:7166; EC 3.4.24.24. Original Kegg Entry Description for “MMP2, CLG4, CLG4A, MMP-II, MONA, TBE-1”: matrix metallopeptidase 2 (gelatinase A, 72kDa gelatinase, 72kDa type IV collagenase)
- PRK: symbol qual_PRK; KEGG hsa:5566; KEGG hsa:5567; KEGG hsa:5568; KEGG hsa:5613; GeneID 5566; GeneID 5567; GeneID 5568; GeneID 5613. Original Kegg Entry Description for “PRKACA, MGC102831, MGC48865, PKACA”: protein kinase, cAMP-dependent, catalytic, alpha (EC:2.7.11.11) Description for “PRKACB, DKFZp781I2452, MGC41879, MGC9320, PKACB”: protein kinase, cAMP-dependent, catalytic, beta (EC:2.7.11.11) Description for “PRKACG, KAPG, PKACg”: protein kinase, cAMP-dependent, catalytic, gamma (EC:2.7.11.11) Description for “PRKX, PKX1”: protein kinase, X-linked (EC:2.7.11.1)
- CACNA1: symbol qual_CACNA1; KEGG hsa:775; KEGG hsa:776; KEGG hsa:778; KEGG hsa:779; GeneID 775; GeneID 776; GeneID 778; GeneID 779. Original Kegg Entry Description for “CACNA1C, CACH2, CACN2, CACNL1A1, CCHL1A1, CaV1.2, MGC120730, TS”: calcium channel, voltage-dependent, L type, alpha 1C subunit Description for “CACNA1D, CACH3, CACN4, CACNL1A2, CCHL1A2, Cav1.3”: calcium channel, voltage-dependent, L type, alpha 1D subunit Description for “CACNA1F, AIED, COD3, COD4, CORDX, CORDX3, CSNB2, CSNB2A, CSNBX2, Cav1.4, JM8, JMC8, OA2”: calcium channel, voltage-dependent, L type, alpha 1F subunit Description for “CACNA1S, CACNL1A3, CCHL1A3, Cav1.1, HOKPP, HOKPP1, MHS5, TTPP1, hypoPP”: calcium channel, voltage-dependent, L type, alpha
- ELK1: symbol qual_ELK1; KEGG hsa:2002; GeneID 2002; OMIM:311040; Ensembl ENSG00000126767; UniProt P19419 ELK1; hgnc HGNC:3321. Original Kegg Entry Description for “ELK1”: ELK1, member of ETS oncogene family
- MAPK: symbol qual_MAPK; KEGG hsa:5594; KEGG hsa:5595; GeneID 5594; GeneID 5595; OMIM:176948; OMIM:601795; Ensembl ENSG00000100030; Ensembl ENSG00000102882. Original Kegg Entry Description for “MAPK1, ERK, ERK2, ERT1, MAPK2, P42MAPK, PRKM1, PRKM2, p38, p40, p41, p41mapk”: mitogen-activated protein kinase 1 Description for “MAPK3, ERK-1, ERK1, ERT2, HS44KDAP, HUMKER1A, MGC20180, P44ERK1, P44MAPK, PRKM3, p44-ERK1, p44-MAPK”: mitogen-activated protein kinase 3
- FSHB: symbol qual_FSHB; KEGG hsa:2488; GeneID 2488; OMIM:136530; Ensembl ENSG00000131808; UniProt P01225 FSHB; hgnc HGNC:3964. Original Kegg Entry Description for “FSHB”: follicle stimulating hormone, beta polypeptide
- MAP2K: symbol qual_MAP2K_1; KEGG hsa:5604; KEGG hsa:5605; GeneID 5604; GeneID 5605; OMIM:176872; OMIM:601263; Ensembl ENSG00000169032; Ensembl ENSG00000126934. Original Kegg Entry Description for “MAP2K1, MAPKK1, MEK1, MKK1, PRKMK1”: mitogen-activated protein kinase kinase 1 (EC:2.7.12.2) Description for “MAP2K2, FLJ26075, MAPKK2, MEK2, MKK2, PRKMK2”: mitogen-activated protein kinase kinase 2 (EC:2.7.12.2)
- RAF1: symbol qual_RAF1; KEGG hsa:5894; GeneID 5894; OMIM:164760; Ensembl ENSG00000132155; UniProt P04049 RAF1; hgnc HGNC:9829; EC 2.7.11.1. Original Kegg Entry Description for “RAF1, CRAF, NS5, Raf-1, c-Raf”: v-raf-1 murine leukemia viral oncogene homolog 1
- NRAS: symbol qual_NRAS; KEGG hsa:3265; KEGG hsa:3845; KEGG hsa:4893; GeneID 3265; GeneID 3845; GeneID 4893; OMIM:190020; OMIM:190070. Original Kegg Entry Description for “HRAS, C-BAS/HAS, C-H-RAS, C-HA-RAS1, CTLO, H-RASIDX, HAMSV, HRAS1, K-RAS, N-RAS, RASH1”: v-Ha-ras Harvey rat sarcoma viral oncogene homolog Description for “KRAS, C-K-RAS, K-RAS2A, K-RAS2B, K-RAS4A, K-RAS4B, KI-RAS, KRAS1, KRAS2, NS, NS3, RASK2”: v-Ki-ras2 Kirsten rat sarcoma viral oncogene homolog Description for “NRAS, ALPS4, N-ras, NRAS1, NS6”: neuroblastoma RAS viral (v-ras) oncogene homolog
- SOS: symbol qual_SOS; KEGG hsa:6654; KEGG hsa:6655; GeneID 6654; GeneID 6655; OMIM:182530; OMIM:601247; Ensembl ENSG00000115904; Ensembl ENSG00000100485. Original Kegg Entry Description for “SOS1, GF1, GGF1, GINGF, HGF, NS4”: son of sevenless homolog 1 (Drosophila) Description for “SOS2, FLJ25596”: son of sevenless homolog 2 (Drosophila)
- GRB2: symbol qual_GRB2; KEGG hsa:2885; GeneID 2885; OMIM:108355; Ensembl ENSG00000177885; UniProt P62993 GRB2; UniProt B0LPF3; hgnc HGNC:4566. Original Kegg Entry Description for “GRB2, ASH, EGFRBP-GRB2, Grb3-3, MST084, MSTP084, NCKAP2”: growth factor receptor-bound protein 2
- EGFR: symbol qual_EGFR; KEGG hsa:1956; GeneID 1956; OMIM:131550; Ensembl ENSG00000146648; UniProt P00533 EGFR; hgnc HGNC:3236; EC 2.7.10.1. Original Kegg Entry Description for “EGFR, ERBB, ERBB1, HER1, PIG61, mENA”: epidermal growth factor receptor
- HBEGF: symbol qual_HBEGF; KEGG hsa:1839; GeneID 1839; OMIM:126150; Ensembl ENSG00000113070; UniProt Q99075 HBEGF; hgnc HGNC:3059. Original Kegg Entry Description for “HBEGF, DTR, DTS, DTSF, HEGFL”: heparin-binding EGF-like growth factor
- PTK2B: symbol qual_PTK2B; KEGG hsa:2185; GeneID 2185; OMIM:601212; Ensembl ENSG00000120899; UniProt Q14289 PTK2B; UniProt Q6PID4 PTK2B; hgnc HGNC:9612; EC 2.7.10.2. Original Kegg Entry Description for “PTK2B, CADTK, CAKB, FADK2, FAK2, PKB, PTK, PYK2, RAFTK”: PTK2B protein tyrosine kinase 2 beta
- MAP2K: symbol qual_MAP2K_2; KEGG hsa:5609; KEGG hsa:6416; GeneID 5609; GeneID 6416; OMIM:603014; OMIM:601335; Ensembl ENSG00000076984; Ensembl ENSG00000065559. Original Kegg Entry Description for “MAP2K7, Jnkk2, MAPKK7, MKK7, PRKMK7”: mitogen-activated protein kinase kinase 7 (EC:2.7.12.2) Description for “MAP2K4, JNKK, JNKK1, MAPKK4, MEK4, MKK4, PRKMK4, SEK1, SERK1”: mitogen-activated protein kinase kinase 4 (EC:2.7.12.2)
- MAPK: symbol qual_MAPK_1; KEGG hsa:5599; KEGG hsa:5601; KEGG hsa:5602; GeneID 5599; GeneID 5601; GeneID 5602; OMIM:601158; OMIM:602896. Original Kegg Entry Description for “MAPK8, JNK, JNK1, JNK1A2, JNK21B1/2, PRKM8, SAPK1”: mitogen-activated protein kinase 8 Description for “MAPK9, JNK-55, JNK2, JNK2A, JNK2ALPHA, JNK2B, JNK2BETA, PRKM9, SAPK, p54a, p54aSAPK”: mitogen-activated protein kinase 9 (EC:2.7.11.24) Description for “MAPK10, FLJ12099, FLJ33785, JNK3, JNK3A, MGC50974, PRKM10, p493F12, p54bSAPK”: mitogen-activated protein kinase 10 (EC:2.7.11.24)
- JUN: symbol qual_JUN; KEGG hsa:3725; GeneID 3725; OMIM:165160; Ensembl ENSG00000177606; UniProt P05412 JUN; hgnc HGNC:6204. Original Kegg Entry Description for “JUN, AP-1, AP1, c-Jun”: jun proto-oncogene
- MAP3K1: symbol qual_MAP3K1; KEGG hsa:4214; GeneID 4214; OMIM:600982; Ensembl ENSG00000095015; UniProt Q13233 MAP3K1; hgnc HGNC:6848; EC 2.7.11.25. Original Kegg Entry Description for “MAP3K1, MAPKKK1, MEKK, MEKK1, SRXY6”: mitogen-activated protein kinase kinase kinase 1 (EC:2.7.11.25)
- Calcium signaling pathway: symbol qual_Calcium_signaling_pathway; KEGG hsa04020; GO:0019722. Original Kegg Entry Calcium signaling pathway - Homo sapiens (human)
- MAPK signaling pathway: symbol qual_MAPK_signaling_pathway; KEGG hsa04010. Original Kegg Entry MAPK signaling pathway - Homo sapiens (human)
- Cytokine-cytokine receptor interaction: symbol qual_Cytokinecytokine_receptor_interaction; KEGG hsa04060. Original Kegg Entry Cytokine-cytokine receptor interaction - Homo sapiens (human)
- Neuroactive ligand-receptor interaction: symbol qual_Neuroactive_ligandreceptor_interaction; KEGG hsa04080. Original Kegg Entry Neuroactive ligand-receptor interaction - Homo sapiens (human)

Logical rules
- PRK: 
   inputs: ADCY (regulates)
- ITPR: 
   inputs: PLCB (regulates)
- CALM: 
   inputs: ITPR (regulates)
- PRKC: 
   inputs: PLCB (regulates)
- GNRHR: 
   inputs: GNRH (activates)
- GNAS: 
   inputs: GNRHR (activates)
- ADCY: 
   inputs: GNAS (activates)
- GNA: 
   inputs: GNRHR (activates)
- PLCB: 
   inputs: GNA (activates)
- CAMK2: 
   inputs: CALM (activates)
- HBEGF: 
   inputs: MMP2 (activates)
- EGFR: 
   inputs: HBEGF (activates)
- GRB2: 
   inputs: EGFR (activates)
- SOS: 
   inputs: GRB2 (activates)
- NRAS: 
   inputs: SOS (activates)
- RAF1: 
   inputs: NRAS (activates)
- MAP3K: 
   inputs: PRKC (regulates)
- MAPK7: 
   inputs: PRKC (regulates)
- PLA2G10: 
   inputs: PRKC (regulates)
- PLD: 
   inputs: PRKC (regulates)
- SRC: 
   inputs: PRKC (regulates)
- PTK2B: 
   inputs: PRKC (regulates)
- CDC42: 
   inputs: SRC (regulates)
- MAP3K1: 
   inputs: CDC42 (regulates)
- MMP14: 
   inputs: PRKC (regulates)
- MMP2: 
   inputs: MMP14 (regulates)
- ATF4: 
   inputs: PRK (activates)
- MAP2K (qual_MAP2K): 
   inputs: MAP3K (activates)
- MAPK1: 
   inputs: MAP2K (qual_MAP2K) (activates)
- MAP2K (qual_MAP2K_2): 
   inputs: MAP3K1 (activates)
- MAPK (qual_MAPK_1): 
   inputs: MAP2K (qual_MAP2K_2) (activates)
- JUN: 
   inputs: MAPK (qual_MAPK_1) (activates)
- EGFR: 
   inputs: SRC (activates)
- RAF1: 
   inputs: PRKC (activates)
- MAP2K (qual_MAP2K_1): 
   inputs: RAF1 (activates)
- MAPK (qual_MAPK): 
   inputs: MAP2K (qual_MAP2K_1) (activates)
- ELK1: 
   inputs: MAPK (qual_MAPK) (activates)
- NRAS: 
   inputs: SRC (regulates)